One subsystem of Larocque2014 - Metabolic reconstruction of Clostridium difficile pathogenic strain 630 (iMLTC806cdf) (BioModels MODEL1409240004), a genome-scale metabolic model of Clostridioides difficile 630: 15 reactions.

reaction | equation | compartment | EC | gene rule | PMID
L-tyrosine 4-methylphenol-lyase (2-iminoacetate-forming) | reduced electron acceptor + S-adenosyl-L-methionine + L-tyrosine ⇌ oxidized electron acceptor + L-methionine + 5'-deoxyadenosine + 4-methylphenol + 2-iminoacetate | cytosol | 4.1.99.19 | - | -
phosphomethylpyrimidine synthase (2'deoxyadenosine) | S-adenosyl-L-methionine + 5-amino-1-(5-phospho-D-ribosyl)imidazole → deoxyadenosine + formate + L-methionine + 4-amino-2-methyl-5-phosphomethylpyrimidine + carbon monoxide | cytosol | 4.1.99.17 | - | -
phosphomethylpyrimidine kinase | ATP + 4-amino-2-methyl-5-phosphomethylpyrimidine → ADP + 4-amino-2-methyl-5-diphosphomethylpyrimidine | cytosol | 2.7.4.7 | - | -
thiamine-phosphate diphosphorylase | H+ + 4-amino-2-methyl-5-diphosphomethylpyrimidine + 4-methyl-5-(2-phosphonooxyethyl)thiazole → diphosphate + thiamin phosphate | cytosol | 2.5.1.3 | - | -
thiamine-phosphate kinase | ATP + thiamin phosphate → ADP + thiamin diphosphate | cytosol | 2.7.4.16 | - | -
xylulose-5-phosphate : thiamin diphosphate glycolaldehydetransferase | D-xylulose-5-phosphate + thiamin diphosphate ⇌ H+ + D-glyceraldehyde-3-phosphate + alpha,beta-dihydroxyethyl-TPP | cytosol | 2.2.1.1 | - | -
sedoheptulose-7-phosphate : thiamin diphosphate glycolaldehydetransferase | D-sedoheptulose-7-phosphate + thiamin diphosphate ⇌ H+ + D-ribose-5-phosphate + alpha,beta-dihydroxyethyl-TPP | cytosol | 2.2.1.1 | - | -
1-deoxy-D-xylulose-5-phosphate synthase | pyruvate + D-glyceraldehyde-3-phosphate → CO2 + 1-deoxy-D-xylulose 5-phosphate | cytosol | 2.2.1.7 | - | -
4-methyl-5-(beta-hydroxyethyl)thiazole Biosynthesis | pyruvate + glycine + D-glyceraldehyde-3-phosphate + L-cysteine → 2 H2O + phosphate + 2 CO2 + L-alanine + 4-methyl-5-(beta-hydroxyethyl)thiazole | cytosol | - | - | -
ATP:4-methyl-5-(beta-hydroxyethyl)thiazole 2-phosphotransferase | ATP + 4-methyl-5-(beta-hydroxyethyl)thiazole → ADP + 4-methyl-5-(2-phosphonooxyethyl)thiazole | cytosol | 2.7.1.50 | - | -
Phosphomethylpyrimidine synthase (5'deoxyadenosine) | S-adenosyl-L-methionine + 5-amino-1-(5-phospho-D-ribosyl)imidazole → formate + L-methionine + 5'-deoxyadenosine + 4-amino-2-methyl-5-phosphomethylpyrimidine + carbon monoxide | cytosol | 4.1.99.17 | - | -
1-methylthio-xylulose 5-phosphate sulfo-lyase | 2 H+ + 1-methylthio-xylulose 5-phosphate → methanethiol + 1-deoxy-D-xylulose 5-phosphate | cytosol | 4.4.1.- | - | -
2,3-diaminopropanoate ammonia-lyase (adding water; pyruvate-forming) | H2O + 2,3-diaminopropanoate ⇌ pyruvate + 2 ammonia | cytosol | 4.3.1.15 | - | -
ATP:thiamine phosphotransferase | ATP + thiamin → ADP + thiamin phosphate | cytosol | 2.7.1.89 | - | -
thiamine diphosphokinase | ATP + thiamin → AMP + thiamin diphosphate | cytosol | 2.7.6.2 | - | -

Subsystem: Thiamine metabolism